ZNF436: pathway-derived functional interactions
Reactome functional interaction network. Organism: Homo sapiens.

ZNF436 is acted on by [expression control] FOS, SIX5.